Curated chemical-gene interactions, Comparative Toxicogenomics Database
Organism: Mus musculus

The compound results in decreased expression of protein:
- Hmox1, Mfn2, Nfe2l2, Nqo1, Sqstm1, Txn1 (PMID 37678662)

The compound results in increased phosphorylation of protein:
- Mlkl, Ripk1, Ripk3 (PMID 37678662)

The compound results in increased expression of protein:
- Dnm1l, Txnip (PMID 37678662)

The compound affects the localization of protein:
- Map1lc3b (PMID 37678662)

Interactions in context:
- Acetylcysteine inhibits the reaction [the compound affects the localization of MAP1LC3B protein] (PMID 37678662)
- bafilomycin A1 promotes the reaction [the compound results in increased expression of MAP1LC3B protein] (PMID 37678662)
- Acetylcysteine inhibits the reaction [the compound results in increased phosphorylation of MLKL protein] (PMID 37678662)
- N-(4-(N-(3-methoxypyrazin-2-yl)sulfamoyl)phenyl)-3-(5-nitrothiophene-2-yl)acrylamide inhibits the reaction [the compound results in increased phosphorylation of MLKL protein] (PMID 37678662)
- necrostatin-1 inhibits the reaction [the compound results in increased phosphorylation of MLKL protein] (PMID 37678662)
- Acetylcysteine inhibits the reaction [the compound results in increased expression of PARK protein] (PMID 37678662)
- the compound results in increased expression of and results in increased localization of PARK protein (PMID 37678662)
- Acetylcysteine inhibits the reaction [the compound results in increased expression of PINK1 protein] (PMID 37678662)
- the compound results in increased expression of and results in increased localization of PINK1 protein (PMID 37678662)
- Acetylcysteine inhibits the reaction [the compound results in increased phosphorylation of RIPK1 protein] (PMID 37678662)
- N-(4-(N-(3-methoxypyrazin-2-yl)sulfamoyl)phenyl)-3-(5-nitrothiophene-2-yl)acrylamide inhibits the reaction [the compound results in increased phosphorylation of RIPK1 protein] (PMID 37678662)
- necrostatin-1 inhibits the reaction [the compound results in increased phosphorylation of RIPK1 protein] (PMID 37678662)
- Acetylcysteine inhibits the reaction [the compound results in increased phosphorylation of RIPK3 protein] (PMID 37678662)
- N-(4-(N-(3-methoxypyrazin-2-yl)sulfamoyl)phenyl)-3-(5-nitrothiophene-2-yl)acrylamide inhibits the reaction [the compound results in increased phosphorylation of RIPK3 protein] (PMID 37678662)
- necrostatin-1 inhibits the reaction [the compound results in increased phosphorylation of RIPK3 protein] (PMID 37678662)
- Acetylcysteine inhibits the reaction [the compound results in decreased expression of SQSTM1 protein] (PMID 37678662)

Effects on cell and tissue processes:
- the compound results in increased negative regulation of ATP biosynthetic process, in Bone and Bones, Osteocytes, Cell Line (PMID 37678662)
- the compound results in increased negative regulation of mitochondrial membrane potential, in Bone and Bones, Osteocytes, Cell Line (PMID 37678662)
- the compound results in increased positive regulation of autophagosome assembly, in Bone and Bones, Osteocytes, Cell Line (PMID 37678662)
- Acetylcysteine inhibits the reaction [the compound results in increased positive regulation of autophagy], in Bone and Bones, Osteocytes, Cell Line (PMID 37678662)
- the compound results in increased positive regulation of autophagy, in Bone and Bones, Osteocytes, Cell Line (PMID 37678662)
- the compound results in increased positive regulation of cell death, in Bone and Bones, Osteocytes, Cell Line (PMID 37678662)
- [[the compound results in increased positive regulation of reactive oxygen species biosynthetic process] which results in increased positive regulation of mitophagy] which results in increased positive regulation of necroptotic process, in Bone and Bones, Osteocytes, Cell Line (PMID 37678662)
- N-(4-(N-(3-methoxypyrazin-2-yl)sulfamoyl)phenyl)-3-(5-nitrothiophene-2-yl)acrylamide inhibits the reaction [the compound results in increased positive regulation of necroptotic process], in Bone and Bones, Osteocytes, Cell Line (PMID 37678662)
- necrostatin-1 inhibits the reaction [the compound results in increased positive regulation of necroptotic process], in Bone and Bones, Osteocytes, Cell Line (PMID 37678662)
- the compound results in increased positive regulation of necroptotic process, in Bone and Bones, Osteocytes, Cell Line (PMID 37678662)
- the compound results in increased positive regulation of reactive oxygen species biosynthetic process, in Bone and Bones, Osteocytes, Cell Line, Mitochondria (PMID 37678662)

Compound: tricalcium phosphate (MeSH C018392)
